Organism: Escherichia coli O111:H-

Sub-pathway: UDP-alpha-D-glucuronate from UDP-alpha-D-glucose
Step 1 of 1: UDP-glucose 6-dehydrogenase, gene ugd, UniProt Q04872, EC 1.1.1.22
  UDP-alpha-D-glucose + 2 NAD(+) + H2O = UDP-alpha-D-glucuronate + 2 NADH + 3 H(+) [RHEA:23596]

Pathway: UDP-alpha-D-glucuronate biosynthesis (nucleotide-sugar biosynthesis) in Escherichia coli O111:H-.
